T-box(Ala) regulon
Streptococcus suis 05ZYH33, RegPrecise 3

Biological process: Amino acid metabolism
Effector: Ala-tRNA
Regulator family: RF00230
Regulog: T-box(Ala) - Streptococcaceae
Regulator type: RNA regulatory element
Size: 2 genes in 1 operons
Method: comparative genomics reconstruction; positions are relative to the first gene's start codon

Regulated operons:
Operon COG4894-alaS
  Element: TTTACTTATTAAGAA... at -245 (score 49.9)
  COG4894 (SSU05_1237): hypothetical protein
  alaS (SSU05_1236): Alanyl-tRNA synthetase (EC 6.1.1.7)
